MNXR114679: aurachin C:NADH:oxygen oxidoreductase (4-hydroxy-2-methyl-3-oxo-4-farnesyl-3,4-dihydroquinoline-1-oxide-forming)

Reaction: NADH (MNXM10) + H(+) (MNXM1) + aurachin C (MNXM43006) + O2 (MNXM735438) = 4-hydroxy-2-methyl-3-oxo-4-[(2E,6E)-farnesyl]-3,4-dihydroquinoline 1-oxide (MNXM162275) + NAD(+) (MNXM8) + H2O (WATER)
Mass and charge balanced.
Compounds:
- NADH (MNXM10; chebi:57945), C21H27N7O14P2, charge -2, SMILES NC(=O)C1=CN([C@@H]2O[C@H](COP(=O)([O-])OP(=O)([O-])OC[C@H]3O[C@@H](N4C=NC5=C4N=CN=C5N)[C@H](O)[C@@H]3O)[C@@H](O)[C@H]2O)C=CC1
- H(+) (MNXM1; mnx:PROTON), H, charge 1, SMILES [H+]
- aurachin C (MNXM43006; chebi:90888), C25H33NO2, charge 0, SMILES CC(C)=CCC/C(C)=C/CC/C(C)=C/CC1=C(C)N(O)C2=C(C=CC=C2)C1=O
- O2 (MNXM735438; chebi:15379), O2, charge 0, SMILES O=O
- 4-hydroxy-2-methyl-3-oxo-4-[(2E,6E)-farnesyl]-3,4-dihydroquinoline 1-oxide (MNXM162275; chebi:90785), C25H33NO3, charge 0, SMILES CC(C)=CCC/C(C)=C/CC/C(C)=C/CC1(O)C(=O)C(C)=[N+]([O-])C2=C1C=CC=C2
- NAD(+) (MNXM8; chebi:57540), C21H26N7O14P2, charge -1, SMILES NC(=O)C1=CC=C[N+]([C@@H]2O[C@H](COP(=O)([O-])OP(=O)([O-])OC[C@H]3O[C@@H](N4C=NC5=C4N=CN=C5N)[C@H](O)[C@@H]3O)[C@@H](O)[C@H]2O)=C1
- H2O (WATER; mnx:WATER), H2O, charge 0, SMILES [H]O[H]
EC numbers: 1.14.13.222 (aurachin C monooxygenase/isomerase)

The same reaction in each source database:
- KEGG R11382 (aurachin C:NADH:oxygen oxidoreductase (4-hydroxy-2-methyl-3-oxo-4-farnesyl-3,4-dihydroquinoline-1-oxide-forming)): Aurachin C + NADH + H+ + Oxygen <=> 4-Hydroxy-2-methyl-3-oxo-4-[(2E,6E)-farnesyl]-3,4-dihydroquinoline 1-oxide + NAD+ + H2O
- Rhea 49000: aurachin C + NADH + O2 + H(+) = 4-hydroxy-2-methyl-3-oxo-4-[(2E,6E)-farnesyl]-3,4-dihydroquinoline 1-oxide + NAD(+) + H2O
